A KEGG ortholog group

[Functional classification]
  KEGG Orthology (KO) > Not Included in Pathway or Brite > Unclassified: signaling and cellular processes > Cell growth

The ortholog described above: spore coat protein W
KEGG ortholog K06341
Symbol: cotW

[Genes in model organisms]
  Bacillus subtilis subsp. subtilis 168: cotW

[References]
  Zhang J et al. Cloning and characterization of a cluster of genes encoding polypeptides present in the insoluble fraction of the spore coat of Bacillus subtilis. J Bacteriol 175:3757-66 (1993) PMID:8509331
